DEFA8P (Homo sapiens): relations recorded in Comparative Toxicogenomics Database

DEFA8P is affected by sodium arsenite [PMID 29301061].